# SIT4-SAP155 phosphatase complex
Organism: Saccharomyces cerevisiae S288C
Complex Portal accession: CPX-1864
Also called: SIT4 holoenzyme complex

Serine/threonine phosphatase complex which forms in response to nutrient deprivation, mediates G1 to S cell cycle progression and a number of signaling events controlled by the target of rapamycin TOR signaling cascade including growth, budding, NCR gene expression and GCN2-regulated translation.

Gene Ontology: protein serine/threonine phosphatase complex (GO:0008287); protein serine/threonine phosphatase activity (GO:0004722); G1/S transition of mitotic cell cycle (GO:0000082)

Components:
- manganese(2+) (CHEBI:29035), 2 copies
- SIT4 (Serine/threonine-protein phosphatase PP1-1, UniProt P20604), 1 copy
- SAP155 (SIT4-associating protein SAP155, UniProt P43612)

EC: 3.1.3.16
Rhea reactions: RHEA:20629, RHEA:47004
Evidence: physical interaction evidence used in manual assertion (ECO:0000353); intact:EBI-2652507
References: PMID 19749176